GPRIN3
Organism: Homo sapiens
Identifier: Q6ZVF9
Protein name: G protein-regulated inducer of neurite outgrowth 3

Regulation collected from pathway and interaction resources:
FOXP3 (Forkhead box protein P3) regulates transcription of GPRIN3 [HTRIdb; PMID 20554955]

Intercellular roles and location: intracellular